isoavenasterol (cpd46802) in ModelSEED biochemistry

formula C29H48O, charge 0, mass 412.698; SMILES C/C=C(\CC[C@@H](C)[C@H]1CC[C@H]2C3=CC[C@H]4C[C@@H](O)CC[C@]4(C)[C@H]3CC[C@]12C)C(C)C; InChIKey MCWVPSBQQXUCTB-YMXWHZCSSA-N

MetaCyc CPD-24184

Consumed in:
- O2 + 2 H+ + 2 FERROCYTOCHROME-B5 + isoavenasterol <=> 2 H2O + 2 FERRICYTOCHROME-B5 + 5-dehydroisoavenasterol (rxn57363)
- NADP + isoavenasterol <=> NADPH + H+ + isoavenastenone (rxn60290)